pinolenate and coniferonate biosynthesis (MetaCyc pathway; reactions matched in BKMS-react)

1. [glycerolipid]-alpha-linolenate + ferrocytochrome b5 + dioxygen + H+ = [glycerolipid]-coniferonate + ferricytochrome b5 + H2O
   enzyme: acyl-lipid omega-(9-4) desaturase (EC 1.14.19.12)
   note: natural substrates, protein
   ids: MetaCyc RXN-13857
2. [glycerolipid]-linoleate + ferrocytochrome b5 + dioxygen + H+ = [glycerolipid]-pinolenate + ferricytochrome b5 + H2O
   enzyme: acyl-lipid omega-(9-4) desaturase (EC 1.14.19.12)
   note: natural substrates, protein
   ids: MetaCyc RXN-13858
Gene names in square brackets are Swiss-Prot proteins with that EC number.